Relations of Homo sapiens DAP in Comparative Toxicogenomics Database, through Pathway Commons
This database curates links between chemicals and genes. Its gene-to-gene pairs are inferred by rule, often only because both genes are linked to the same chemical, so the cited papers may not show a direct effect.

DAP has its expression controlled by INS [PMID 28628672].
DAP is affected by 17beta-estradiol [PMID 23373633]; 3-isobutyl-1-methyl-7H-xanthine [PMID 28628672]; FR900359 [PMID 37730182]; Rosiglitazone [PMID 17639046]; acetylsalicylic acid [PMID 15928584]; aflatoxin B1 [PMID 19770486, 30157460]; benzo[a]pyrene [PMID 27901495]; bisphenol F [PMID 28628672]; caffeic acid [PMID 19442820]; capsaicin [PMID 36044967]; cobalt dichloride [PMID 19320972]; copper(II) sulfate [PMID 19549813]; coumarin [PMID 35688186]; dexamethasone [PMID 28628672]; hydroquinone [PMID 15452088]; indometacin [PMID 28628672]; ivermectin [PMID 32959892]; phenobarbital [PMID 19159669, 23091169]; potassium chromate [PMID 22714537]; ribonucleotide; thapsigargin [PMID 22378314]; tunicamycin [PMID 22378314, 29453283]; valproic acid [PMID 21427059, 23179753].